Cytidine Monophosphate N-Acetylneuraminic Acid
Homo sapiens, Comparative Toxicogenomics Database, MeSH D003569

Interactions in context:
- CMAS protein affects the abundance of Cytidine Monophosphate N-Acetylneuraminic Acid (PMID 27380425)

Effects on cell and tissue processes:
- [sodium arsenite affects cytidine metabolic process] which results in increased abundance of Cytidine Monophosphate N-Acetylneuraminic Acid, in Hep G2 Cells (PMID 38734222)
